Ankrah2021 - Genome scale metabolic model of Drosophila gut microbe Acetobacter tropicalis (BioModels MODEL2002040004): Pyrimidine metabolism (CMP phosphorylation)
Organism: Acetobacter tropicalis
2 reactions and 2 genes.

- ATP + CMP <-> ADP + CDP in the cytoplasm. Cytidylate kinase (CMP) (EC 2.7.4.14), encoded by AtDm6_1111.
- ATP + CDP <-> ADP + CTP in the cytoplasm. Nucleoside-diphosphate kinase (ATP:CDP) (EC 2.7.4.6), encoded by AtDm6_3279.

Genes: AtDm6_1111, AtDm6_3279